Inhibition of DNA end resection promotes cNHEJ.DYNLL1, shieldin and UBQLN4 inhibit DNA end resection thereby promoting DSB repair by cNHEJ
DNA double-strand break repair pathway choice - from basic biology to clinical exploitation. Ron D. Jachimowicz, et al. Cell Cycle. 2019;18(13):1423-1434. PMC6592229, F2

Inhibition of DNA end resection promotes cNHEJ.DYNLL1, shieldin and UBQLN4 inhibit DNA end resection thereby promoting DSB repair by cNHEJ. The shieldin complex is recruited to DSBs in a 53BP1- and RIF1-dependent manner and protects DNA ends from excessive end resection. Loss of individual shieldin subunits, such as loss of the 53BP1-interaction partner DYNLL1, causes PARP inhibitor resistance in BRCA1-deficient cells due to re-enabling of DSB end resection and restoration of HR activity. UBQLN4 promotes the proteasomal degradation of MRE11 thereby creating a PARP inhibitor vulnerability in UBQLN4-overexpressing cancer cells.

Text mining of the figure suggests these Homo sapiens genes: UBQLN4, BRCA1, MRE11, DYNLL1, RIF1, EXO1, XRCC4, RAD51, BRCA2
